SERPINI2 (serpin peptidase inhibitor, clade I (pancpin), member 2)
Signalling relations curated in SPIKE. Organism: Homo sapiens.

- Interacts with: UBQLN1 (IP) [PMID 16189514, 16713569]; HBP1 (Y2H) [PMID 16713569]; UBQLN4 (IP) [PMID 16713569]